Class: protein

Ligands:
1. temelimab (antibody, binding; pKd 8.7; human; PMID 25427053)

Target: endogenous retrovirus group W member 1, envelope
Family: Human endogenous retrovirus (HERV) proteins
Genes: human ERVW-1